MNXR116500: RXN-10748.c

Reaction: octaketide SEK4 (MNXM12512) = chrysophanol-9-anthrone (MNXM8421)
Not balanced or not checked.
Compounds:
- octaketide SEK4 (MNXM12512; metacycM:CPD-11555), C16H13O7, charge -1, SMILES CC1(O)CC(=O)C2=C(CC3=CC([O-])=CC(=O)O3)C=C(O)C=C2O1
- chrysophanol-9-anthrone (MNXM8421; chebi:3686), C15H12O3, charge 0, SMILES CC1=CC2=C(C(=O)C3=C(C=CC=C3O)C2)C(O)=C1

The same reaction in each source database:
- ModelSEED rxn21098 (RXN-10748.c): SEK4 = Chrysarobin
